Lipopolysaccharide core biosynthesis protein rfaZ (rfaZ, b3624, UniProt P27241)

Organism: Escherichia coli K-12 MG1655
EC: 2.4.99.15
General function: Involved in lipopolysaccharide biosynthetic process
Specific function: Specific function unknown

Pathways:
Lipopolysaccharide biosynthesis (PW000831); Lipopolysaccharide biosynthesis (ec00540)

Metabolites:
CMP-3-Deoxy-D-manno-octulosonate; Cytidine monophosphate; Hydrogen ion; Kdo-phospho-heptosyl-phospho-heptosyl-heptosyl-kdo2-lipidA; Phospho-heptosyl-phospho-heptosyl-heptosyl-kdo2-lipidA

References:
PMID 9278503, PMID 16738553, PMID 1624462, PMID 8041620